Reaction: ATP + Ganciclovir <-> ADP + Ganciclovir phosphate (SABIO-RK)
MetaNetX Reaction: MNXR133496

Human herpesvirus 1: thymidine kinase (EC 2.7.1.21).
  Ganciclovir + ATP => ADP + Ganciclovir phosphate; rate law Michaelis-Menten; recombinant; pH 6, 37 °C; concentration(ATP) 0.01 M, concentration(unknown compound) 1e-10 to 2.5e-10 M, Km(Ganciclovir) 4.76e-05 M, kcat 0.102 s^-1, kcat/Km(Ganciclovir) 2100 M^-1 s^-1
Human herpesvirus 1: thymidine kinase (EC 2.7.1.21), TK (Q9QNF7). Source: Conservative Mutations of Glutamine-125 in Herpes Simplex Virus Type 1 Thymidine Kinase Result in a Ganciclovir Kinase with Minimal Deoxypyrimidine Kinase Activities (PMID 10747801).
  ATP + Ganciclovir => Ganciclovir phosphate + ADP; rate law Michaelis-Menten; recombinant; pH 7.6, 37 °C; kcat/Km(Ganciclovir) 6800 M^-1 s^-1, Km(Ganciclovir) 6.9e-05 M, concentration(Ganciclovir) 5e-06 to 0.0001 M, concentration(unknown compound) 0.08 mg/ml, kcat 0.47 s^-1, concentration(ATP) 0.005 M
  Ganciclovir + ATP => ADP + Ganciclovir phosphate; kcat/Km(Ganciclovir) 1700 M^-1 s^-1, Km(Ganciclovir) 5e-05 M, concentration(Enzyme) 0.024 mg/ml, concentration(ATP) 0.005 M, kcat 0.08 s^-1, concentration(Ganciclovir) 5e-07 to 1.5e-05 M
  Ganciclovir + ATP => Ganciclovir phosphate + ADP; concentration(Enzyme) 0.16 mg/ml, concentration(Ganciclovir) 5e-05 to 0.001 M, kcat 0.04 s^-1, kcat/Km(Ganciclovir) 82 M^-1 s^-1, concentration(ATP) 0.005 M, Km(Ganciclovir) 0.000473 M
Human herpesvirus 1: thymidine kinase (EC 2.7.1.21), TK (Q9QNF7). Source: Characterization of herpes simplex virus type 1 thymidine kinase mutants engineered for improved ganciclovir or acyclovir activity (PMID 12192082).
  Ganciclovir + ATP => Ganciclovir phosphate + ADP; rate law Michaelis-Menten; recombinant; pH 6, 37 °C; kcat/Km(Ganciclovir) 2100 M^-1 s^-1, Km(Ganciclovir) 4.76e-05 M, kcat 0.1 s^-1, concentration(ATP) 0.01 M
  ATP + Ganciclovir => ADP + Ganciclovir phosphate; kcat/Km(Ganciclovir) 870 M^-1 s^-1, concentration(ATP) 0.01 M, kcat 0.0056 s^-1, Km(Ganciclovir) 6.41e-06 M
  Ganciclovir + ATP => ADP + Ganciclovir phosphate; Km(Ganciclovir) 1.755e-05 M, concentration(ATP) 0.01 M, kcat 0.0089 s^-1, kcat/Km(Ganciclovir) 51 M^-1 s^-1
  Ganciclovir + ATP => ADP + Ganciclovir phosphate; kcat 0.0035 s^-1, Km(Ganciclovir) 3.33e-06 M, kcat/Km(Ganciclovir) 1100 M^-1 s^-1, concentration(ATP) 0.01 M